stilbene oxide
Mus musculus, Comparative Toxicogenomics Database, MeSH C025906

Stilbene oxide results in increased expression of mRNA:
- Nr1i3 (PMID 31170421)

Interactions in context:
- araldite promotes the reaction [EPHX1 protein results in increased metabolism of stilbene oxide analog] (PMID 2043152)
- Dieldrin promotes the reaction [EPHX1 protein results in increased metabolism of stilbene oxide] (PMID 2043152)
- EPHX1 protein results in increased metabolism of stilbene oxide (PMID 2043152)
- EPHX1 protein results in increased metabolism of stilbene oxide analog (PMID 2043152)
- ethylphenylepoxygeranyl ether promotes the reaction [EPHX1 protein results in increased metabolism of stilbene oxide] (PMID 2043152)
- Heptachlor Epoxide promotes the reaction [EPHX1 protein results in increased metabolism of stilbene oxide] (PMID 2043152)
- tridiphane promotes the reaction [EPHX1 protein results in increased metabolism of stilbene oxide] (PMID 2043152)
- 16 alpha,17-epoxyprogesterone inhibits the reaction [EPHX2 protein results in increased metabolism of stilbene oxide analog] (PMID 2043152)
- cholesterol alpha-oxide inhibits the reaction [EPHX2 protein results in increased metabolism of stilbene oxide analog] (PMID 2043152)
- Dieldrin promotes the reaction [EPHX2 protein results in increased metabolism of stilbene oxide] (PMID 2043152)
- EPHX2 protein results in increased metabolism of stilbene oxide (PMID 2043152)
- EPHX2 protein results in increased metabolism of stilbene oxide analog (PMID 2043152)
- ethylphenylepoxygeranyl ether promotes the reaction [EPHX2 protein results in increased metabolism of stilbene oxide] (PMID 2043152)
- Heptachlor Epoxide inhibits the reaction [EPHX2 protein results in increased metabolism of stilbene oxide analog] (PMID 2043152)
- Heptachlor Epoxide promotes the reaction [EPHX2 protein results in increased metabolism of stilbene oxide] (PMID 2043152)
- Lanosterol analog inhibits the reaction [EPHX2 protein results in increased metabolism of stilbene oxide analog] (PMID 2043152)
- limonin inhibits the reaction [EPHX2 protein results in increased metabolism of stilbene oxide analog] (PMID 2043152)
- nomilin inhibits the reaction [EPHX2 protein results in increased metabolism of stilbene oxide analog] (PMID 2043152)
- tridiphane promotes the reaction [EPHX2 protein results in increased metabolism of stilbene oxide] (PMID 2043152)
- tridiphane promotes the reaction [EPHX2 protein results in increased metabolism of stilbene oxide analog] (PMID 2043152)
